Participants:
- a beta-D-galactosyl-(1->4)-beta-D-glucosyl-(1<->1)-ceramide [β-D-galactosyl-(1→4)-β-D-glucosyl-(1↔1)-ceramide]: CHEBI:79208; formula C16H27NO13R2, charge 0; SMILES *C(=O)N[C@@H](CO[C@@H]1O[C@H](CO)[C@@H](O[C@@H]2O[C@H](CO)[C@H](O)[C@H](O)[C@H]2O)[C@H](O)[C@H]1O)[C@@H](*)O
- UDP-N-acetyl-alpha-D-galactosamine [UDP-N-acetyl-α-D-galactosamine(2−)]: CHEBI:67138; formula C17H25N3O17P2, charge -2; SMILES CC(=O)N[C@H]1[C@@H](OP(=O)([O-])OP(=O)([O-])OC[C@H]2O[C@@H](n3ccc(=O)[nH]c3=O)[C@H](O)[C@@H]2O)O[C@H](CO)[C@H](O)[C@@H]1O
- a ganglioside GA2 [N-acetyl-β-D-galactosaminyl-(1→4)-β-D-galactosyl-(1→4)-β-D-glucosyl-(1↔1')-Cer]: CHEBI:90085; formula C24H40N2O18R2, charge 0; SMILES *C(=O)N[C@@H](CO[C@@H]1O[C@H](CO)[C@@H](O[C@@H]2O[C@H](CO)[C@H](O[C@@H]3O[C@H](CO)[C@H](O)[C@H](O)[C@H]3NC(C)=O)[C@H](O)[C@H]2O)[C@H](O)[C@H]1O)[C@@H](*)O
- UDP [UDP(3−)]: CHEBI:58223; formula C9H11N2O12P2, charge -3; SMILES O=c1ccn([C@@H]2O[C@H](COP(=O)([O-])OP(=O)([O-])[O-])[C@@H](O)[C@H]2O)c(=O)[nH]1
- H(+) [hydron]: CHEBI:15378; formula H, charge 1; SMILES [H+]
Reaction SMILES (left to right): *C(=O)N[C@@H](CO[C@@H]1O[C@H](CO)[C@@H](O[C@@H]2O[C@H](CO)[C@H](O)[C@H](O)[C@H]2O)[C@H](O)[C@H]1O)[C@@H](*)O.CC(=O)N[C@H]1[C@@H](OP(=O)([O-])OP(=O)([O-])OC[C@H]2O[C@@H](N3C=CC(=O)NC3=O)[C@H](O)[C@@H]2O)O[C@H](CO)[C@H](O)[C@@H]1O>>*C(=O)N[C@@H](CO[C@@H]1O[C@H](CO)[C@@H](O[C@@H]2O[C@H](CO)[C@H](O[C@@H]3O[C@H](CO)[C@H](O)[C@H](O)[C@H]3NC(C)=O)[C@H](O)[C@H]2O)[C@H](O)[C@H]1O)[C@@H](*)O.O=C1C=CN([C@@H]2O[C@H](COP(=O)([O-])OP(=O)([O-])[O-])[C@@H](O)[C@H]2O)C(=O)N1.[H+]
Status: approved, chemically balanced.

Enzymes curated in Swiss-Prot (1 proteins, 1 organisms):
- Homo sapiens (Human): B4GALNT1, Beta-1,4 N-acetylgalactosaminyltransferase 1 (Q00973; physiological direction left-to-right; experimental; PMID:7890749)

Literature: PMID:7890749, PMID:3140234

These participants make up RHEA:62516: a beta-D-galactosyl-(1->4)-beta-D-glucosyl-(1<->1)-ceramide + UDP-N-acetyl-alpha-D-galactosamine = a ganglioside GA2 + UDP + H(+)
General form of 1 reaction(s):
- a beta-D-Gal-(1->4)-beta-D-Glc-(1<->1)-Cer(d18:1(4E)) + UDP-N-acetyl-alpha-D-galactosamine = a ganglioside GA2 (d18:1(4E)) + UDP + H(+) (RHEA:47564)
